Reaction: water (CHEBI:15377) + Asn-Gln (CHEBI:73421) => L-asparagine (CHEBI:17196) + L-glutamine (CHEBI:18050)

Mechanism proposal 1 (rating 3 of 3): Glu 129 and Zn together act to activate a water molecule so that it can act as a nucleophile to attack the peptide substrate. This forms a tetrahedral intermediate, stabilised by proton donation by Tyr 106, which then collapses to release the products.
Step 1. 
References: (PMID:11679721); (PMID:10446194)

Catalytic residues:
- His303 (His128 in PDB 1eb6 chain A, CATH 3.40.390.10): metal ligand
- His307 (His132 in PDB 1eb6 chain A, CATH 3.40.390.10): metal ligand
- Asp318 (Asp143 in PDB 1eb6 chain A, CATH 3.40.390.10): metal ligand
- Tyr281 (Tyr106 in PDB 1eb6 chain A, CATH 3.40.390.10): electrostatic stabiliser
- Glu304 (Glu129 in PDB 1eb6 chain A, CATH 3.40.390.10): electrostatic stabiliser

The enzyme is deuterolysin (EC 3.4.24.39), M-CSA entry 596. Reference protein: AO090010000493 (P46076) of Aspergillus oryzae (strain ATCC 42149 / RIB 40) (Yellow koji mold).
Deuterolysin is a zinc metalloproteinase, part of a novel family of zinc metalloproteinases which have an Asp residue as the third zinc binding ligand in addition to the general sequence HEXXH found in all zinc metalloproteinases. It shows a preference for basic protein substrates such as histones, and is of particular importance in the Japanese fermentation industry.
